superpathway of pyrimidine ribonucleosides degradation

5 reactions in ModelSEED biochemistry, ordered through shared intermediates.

1. 5,6-Dihydrouracil:NADP+ oxidoreductase (rxn00720): NADP + Hydrouracil <=> NADPH + H+ + Uracil. EC 1.3.1.2
2. Uridine:phosphate alpha-D-ribosyltransferase (rxn01366): Phosphate + Uridine <=> Uracil + Ribose 1-phosphate. EC 2.4.2.2, 2.4.2.3; dG'0 0.5 +/- 0.9 kcal/mol (openTECR)
3. Cytidine aminohydrolase (rxn01368): H2O + H+ + Cytidine => NH3 + Uridine. EC 3.5.4.5; dG'0 -3.8 +/- 0.8 kcal/mol (openTECR)
4. 5,6-Dihydrouracil amidohydrolase (rxn01626): H2O + Hydrouracil <=> H+ + 3-Ureidopropanoate. EC 3.5.2.2; dG'0 -2.5 +/- 0.5 kcal/mol (openTECR)
5. N-Carbamoyl-beta-alanine amidohydrolase (rxn00654): H2O + 2 H+ + 3-Ureidopropanoate => CO2 + NH3 + beta-Alanine. EC 3.5.1.6

Classes: Pyrimidine Nucleobase Degradation; Pyrimidine Ribonucleoside Degradation; Pyrimidine Nucleotide Degradation; Nucleoside and Nucleotide Degradation; Degradation/Utilization/Assimilation

Contains: pyrimidine ribonucleosides degradation; uracil degradation I (reductive)